Organism: Danio rerio
Source: miRTarBase
Content: experimentally tested microRNA to target interactions; genes are those of the organism named

Repressed targets with strong evidence (2):
- pard3ab (par-3 family cell polarity regulator alpha, b): GFP reporter assay, Immunohistochemistry, In situ hybridization, Luciferase reporter assay, qRT-PCR (site gaugcucugaugauca, gaugcucuaacgauca); GFP reporter assay, Immunohistochemistry, In situ hybridization, Luciferase reporter assay, qRT-PCR; PMID 24239515
- prkci (protein kinase C, iota): GFP reporter assay, Immunohistochemistry, In situ hybridization, Luciferase reporter assay, qRT-PCR; PMID 24239515

microRNA: dre-miR-219-5p
